Type: protein
Organism: Homo sapiens

Curated causal relations that act on it:
RPS6KB1 (Ribosomal protein S6 kinase beta-1) acts, with unknown effect, on [this protein] by phosphorylation at Ser385 (PRRVNSAsSSNPPAE), Ser383 (ELPRRVNsASSSNPP).
  Evidence (PMID 15341740; Homo sapiens): Here we identify skar as a novel and specific binding partner and substrate of s6k1 but not s6k2. We find that serines 383 and 385 of human skar are insulin-stimulated and rapamycin-sensitive s6k1 phosphorylation sites.

Regulated entity: POLDIP3
Identifier: Q9BY77
Protein name: Polymerase delta-interacting protein 3